Med1 (MGI:MGI:1100846)
GO-CAM causal activity model. Organism: Mus musculus.

Annotated activities:
- Med1 has DNA binding [direct assay: PMID 15681609]
- Med1 has chromatin binding; input Pou5f1; occurs in embryonic stem cell [direct assay: PMID 20720539]
- Med1 has chromatin binding [direct assay: PMID 12446761]
- Med1 has chromatin binding; input Nanog; occurs in embryonic stem cell [direct assay: PMID 20720539]
- Med1 acts causally upstream of or within positive regulation of hepatocyte proliferation [mutant phenotype: PMID 17438330]
- Med1 acts causally upstream of or within animal organ regeneration (occurs in liver) [mutant phenotype: PMID 17438330]
- Med1 acts causally upstream of or within positive regulation of intracellular estrogen receptor signaling pathway [mutant phenotype: PMID 20351249]
- Med1 acts causally upstream of or within positive regulation of transcription by RNA polymerase II [sequence orthology: GO_REF:0000008]
- Med1 acts causally upstream of or within mammary gland branching involved in thelarche [mutant phenotype: PMID 15647257]
- Med1 acts causally upstream of or within mammary gland branching involved in pregnancy [mutant phenotype: PMID 15647257]
- Med1 acts causally upstream of or within in utero embryonic development [mutant phenotype: PMID 14500757]
- Med1 acts causally upstream of or within lactation [mutant phenotype: PMID 15647257]
- Med1 acts causally upstream of or within embryonic hemopoiesis [mutant phenotype: PMID 14500757]
- Med1 acts causally upstream of or within embryonic heart tube development (results in development of heart) [mutant phenotype: PMID 14500757]
- Med1 acts causally upstream of or within cellular response to hepatocyte growth factor stimulus [mutant phenotype: PMID 17438330]
- Med1 acts causally upstream of or within regulation of DNA-templated transcription [author statement supported by traceable reference: PMID 9708794]
- Med1 acts causally upstream of or within fat cell differentiation [sequence orthology: GO_REF:0000008]
- Med1 acts causally upstream of or within enucleate erythrocyte development [mutant phenotype: PMID 21098667]
- Med1 acts causally upstream of or within erythrocyte development [mutant phenotype: PMID 17132730]
- Med1 acts causally upstream of or within monocyte differentiation (occurs in Tl24 vertebral cartilage condensation; results in acquisition of features of yolk sac hematopoietic stem cell) [mutant phenotype: PMID 16324150]
- Med1 acts causally upstream of or within mammary gland epithelial cell proliferation [mutant phenotype: PMID 20351249]
- Med1 acts causally upstream of or within regulation of vitamin D receptor signaling pathway [mutant phenotype: PMID 16324150]
- Med1 acts causally upstream of or within liver development (results in development of liver) [mutant phenotype: PMID 14500757]
- Med1 acts causally upstream of or within positive regulation of cell population proliferation [mutant phenotype: PMID 10882104]
- Med1 acts causally upstream of or within mammary gland epithelial cell proliferation (occurs in mammary gland duct; acts on population of epithelial cell) [mutant phenotype: PMID 15843544]
- Med1 acts causally upstream of or within multicellular organism development [mutant phenotype: PMID 10882104]
- Med1 acts causally upstream of or within protein import into nucleus [mutant phenotype: PMID 17962186]
- Med1 acts causally upstream of or within brain development [mutant phenotype: PMID 10882104]
- Med1 acts causally upstream of or within thyroid hormone generation [mutant phenotype: PMID 10882104]
- Med1 acts causally upstream of or within positive regulation of type II interferon-mediated signaling pathway [mutant phenotype: PMID 18339625]
- Med1 acts causally upstream of or within camera-type eye development (results in development of embryo) [mutant phenotype: PMID 14500757]
- Med1 acts causally upstream of or within fat cell differentiation (results in acquisition of features of adipocyte) [mutant phenotype: PMID 12037571]
- Med1 acts causally upstream of or within peroxisome proliferator activated receptor signaling pathway (occurs in liver; occurs in hepatocyte) [mutant phenotype: PMID 15150259]
- Med1 acts causally upstream of or within positive regulation of G0 to G1 transition [mutant phenotype: PMID 17438330]
- Med1 acts causally upstream of or within embryonic placenta development [mutant phenotype: PMID 14500757]
- Med1 acts causally upstream of or within transcription by RNA polymerase II [curator inference: PMID 12093747]
- Med1 acts causally upstream of or within heart development [mutant phenotype: PMID 10882104]
- Med1 acts causally upstream of or within embryonic hindlimb morphogenesis (results in morphogenesis of embryo) [mutant phenotype: PMID 14500757]
- Med1 acts causally upstream of or within epithelial cell proliferation involved in mammary gland duct elongation (occurs in mammary gland duct) [mutant phenotype: PMID 15647257]
- Med1 acts causally upstream of or within animal organ morphogenesis [mutant phenotype: PMID 10747854]
- Med1 has promoter-specific chromatin binding; occurs in liver [direct assay: PMID 22323595]
- Med1 has protein binding; input Cebpb [physical interaction: PMID 18339625]
- Med1 has protein-containing complex binding [direct assay: PMID 15340084]
- Med1 has transcription coactivator activity [author statement supported by traceable reference: PMID 10747854]
Other statements:
- Med1 (located in nucleus (part of hepatocyte; part of liver)) [direct assay: PMID 15150259]
- Med1 (located in nucleus) [direct assay: PMID 18722179]
- Med1 (part of mediator complex) [direct assay: PMID 20508642]
- Med1 (part of mediator complex) [sequence orthology: GO_REF:0000008]